MNXR134194: reaction in the MetaNetX namespace

Reaction: NADH + 2 Vitamin B12 = 2 Vitamin B12r + NAD(+)
Not balanced or not checked.

The same reaction in each source database:
- ModelSEED rxn00073: NAD + H+ + 2 Vitamin B12r = NADH + 2 Vitamin B12
